Cisplatin (part 21 of 34)
Homo sapiens, Comparative Toxicogenomics Database, MeSH D002945

- SHC1 protein results in increased susceptibility to Cisplatin (PMID 20547441)
- SHC1 results in decreased susceptibility to Cisplatin (PMID 21849418)
- [Cisplatin co-treated with jinfukang] results in decreased expression of SHC2 mRNA (PMID 27392435)
- [Cisplatin co-treated with jinfukang] results in decreased expression of SHCBP1 mRNA (PMID 27392435)
- Cisplatin promotes the reaction [Piroxicam results in increased expression of SHCBP1 mRNA] (PMID 21858171)
- [Cisplatin co-treated with jinfukang] results in increased expression of SHFL mRNA (PMID 27392435)
- [Cisplatin results in decreased susceptibility to Cisplatin] which results in increased expression of SHFM1 mRNA (PMID 30871063)
- [Cisplatin co-treated with jinfukang] results in decreased expression of SHH mRNA (PMID 27392435)
- [Cisplatin co-treated with jinfukang] results in increased expression of SIAE mRNA (PMID 27392435)
- [Cisplatin co-treated with jinfukang] results in increased expression of SIDT2 mRNA (PMID 27392435)
- [Cisplatin co-treated with jinfukang] results in decreased expression of SIGLEC16 mRNA (PMID 27392435)
- [Cisplatin co-treated with jinfukang] results in increased expression of SIGMAR1 mRNA (PMID 27392435)
- [Cisplatin co-treated with jinfukang] results in decreased expression of SIM2 mRNA (PMID 27392435)
- [Piroxicam co-treated with Cisplatin] results in increased expression of SINHCAF mRNA (PMID 21858171)
- [Cisplatin co-treated with jinfukang] results in decreased expression of SIPA1L1 mRNA (PMID 27392435)
- [Cisplatin co-treated with jinfukang] results in decreased expression of SIRT1 mRNA (PMID 27392435)
- [Cisplatin results in decreased susceptibility to Cisplatin] which results in increased expression of SIRT1 mRNA (PMID 30871063)
- Ropivacaine promotes the reaction [Cisplatin results in decreased expression of SIRT1 protein] (PMID 39053794)
- [Ropivacaine results in increased susceptibility to Cisplatin] which results in decreased expression of SIRT1 protein (PMID 39053794)
- SIRT1 protein affects the reaction [[Ropivacaine results in increased susceptibility to Cisplatin] which results in decreased expression of SLC7A11 protein] (PMID 39053794)
- SIRT1 protein results in decreased susceptibility to Cisplatin (PMID 21416250)
- [Cisplatin co-treated with jinfukang] results in increased expression of SIRT2 mRNA (PMID 27392435)
- Cisplatin results in decreased expression of and results in decreased activity of SIRT3 protein (PMID 27722009)
- N-(oxo-5,6-dihydrophenanthridin-2-yl)-N,N-dimethylacetamide hydrochloride inhibits the reaction [Cisplatin results in decreased expression of and results in decreased activity of SIRT3 protein] (PMID 27722009)
- SIRT3 protein affects the susceptibility to Cisplatin (PMID 27722009)
- SIRT3 protein inhibits the reaction [Cisplatin results in increased acetylation of SOD2 protein] (PMID 27722009)
- SIRT3 protein promotes the reaction [N-(oxo-5,6-dihydrophenanthridin-2-yl)-N,N-dimethylacetamide hydrochloride inhibits the reaction [Cisplatin results in decreased expression of and results in increased acetylation of SOD2 protein]] (PMID 27722009)
- SIRT3 protein results in decreased susceptibility to Cisplatin (PMID 21472714)
- [Cisplatin results in decreased susceptibility to Cisplatin] which results in increased expression of SIRT5 mRNA (PMID 30871063)
- [Cisplatin co-treated with hesperetin] results in increased expression of SIRT6 protein (PMID 31153982)
- Cisplatin inhibits the reaction [Piroxicam results in decreased expression of SIVA1 mRNA] (PMID 21858171)
- Cisplatin affects the reaction [Azacitidine results in decreased expression of SIX2 mRNA] (PMID 36336710)
- [Cisplatin co-treated with jinfukang] results in decreased expression of SIX4 mRNA (PMID 27392435)
- [Cisplatin co-treated with jinfukang] results in decreased expression of SKA2 mRNA (PMID 27392435)
- [Cisplatin co-treated with jinfukang] results in decreased expression of SKIL mRNA (PMID 27392435)
- Cisplatin promotes the reaction [Bortezomib results in decreased expression of SKP2 protein] (PMID 19636294)
- [Cisplatin co-treated with jinfukang] results in decreased expression of SLC10A5 mRNA (PMID 27392435)
- [Cisplatin co-treated with jinfukang] results in decreased expression of SLC10A7 mRNA (PMID 27392435)
- [Cisplatin co-treated with jinfukang] results in increased expression of SLC12A7 mRNA (PMID 27392435)
- [Cisplatin co-treated with jinfukang] results in increased expression of SLC12A8 mRNA (PMID 27392435)
- [Cisplatin co-treated with jinfukang] results in increased expression of SLC12A9 mRNA (PMID 27392435)
- SLC13A5 protein results in decreased susceptibility to Cisplatin (PMID 32634519)
- Cisplatin inhibits the reaction [Piroxicam results in increased expression of SLC16A1 mRNA] (PMID 21858171)
- [Cisplatin results in decreased susceptibility to Cisplatin] which results in increased expression of SLC16A1 mRNA (PMID 30871063)
- [Cisplatin co-treated with jinfukang] results in increased expression of SLC16A13 mRNA (PMID 27392435)
- [Cisplatin co-treated with jinfukang] results in decreased expression of SLC16A2 mRNA (PMID 27392435)
- [Cisplatin results in decreased susceptibility to Cisplatin] which results in increased expression of SLC16A4 mRNA (PMID 30871063)
- [Cisplatin co-treated with jinfukang] results in increased expression of SLC16A5 mRNA (PMID 27392435)
- [Cisplatin co-treated with jinfukang] results in decreased expression of SLC16A7 mRNA (PMID 27392435)
- [Cisplatin co-treated with Panobinostat] affects the expression of SLC17A5 mRNA (PMID 21791302)
- [Cisplatin co-treated with jinfukang] results in increased expression of SLC17A7 mRNA (PMID 27392435)
- [Cisplatin co-treated with jinfukang] results in increased expression of SLC19A1 mRNA (PMID 27392435)
- [Cisplatin co-treated with jinfukang] results in decreased expression of SLC19A2 mRNA (PMID 27392435)
- [Cisplatin co-treated with Panobinostat] affects the expression of SLC1A1 mRNA (PMID 21791302)
- SLC1A1 mRNA affects the susceptibility to Cisplatin (PMID 18610736)
- SLC1A2 gene mutant form results in decreased susceptibility to Cisplatin (PMID 21471434)
- SLC1A3 mRNA affects the susceptibility to Cisplatin (PMID 18610736)
- SLC20A1 protein affects the susceptibility to Cisplatin (PMID 16217747)
- [Cisplatin co-treated with jinfukang] results in increased expression of SLC22A17 mRNA (PMID 27392435)
- SLC22A2 gene polymorphism results in decreased susceptibility to Cisplatin (PMID 22525860)
- [Cisplatin co-treated with jinfukang] results in decreased expression of SLC22A3 mRNA (PMID 27392435)
- SLC22A3 affects the susceptibility to Cisplatin (PMID 21905038)
- SLC22A3 results in increased uptake of Cisplatin (PMID 21905038)
- [Cisplatin co-treated with jinfukang] results in decreased expression of SLC22A5 mRNA (PMID 27392435)
- [Cisplatin co-treated with jinfukang] results in increased expression of SLC23A2 mRNA (PMID 27392435)
- [Cisplatin co-treated with jinfukang] results in decreased expression of SLC23A3 mRNA (PMID 27392435)
- [Cisplatin co-treated with jinfukang] results in increased expression of SLC25A1 mRNA (PMID 27392435)
- [Cisplatin co-treated with jinfukang] results in increased expression of SLC25A11 mRNA (PMID 27392435)
- Cisplatin affects the reaction [Piroxicam results in decreased expression of SLC25A12 mRNA] (PMID 21858171)
- Cisplatin inhibits the reaction [Piroxicam results in increased expression of SLC25A13 mRNA] (PMID 21858171)
- [Cisplatin co-treated with jinfukang] results in increased expression of SLC25A15 mRNA (PMID 27392435)
- [Cisplatin co-treated with jinfukang] results in decreased expression of SLC25A18 mRNA (PMID 27392435)
- [Cisplatin co-treated with jinfukang] results in increased expression of SLC25A21-AS1 mRNA (PMID 27392435)
- [Cisplatin co-treated with jinfukang] results in decreased expression of SLC25A24 mRNA (PMID 27392435)
- [Cisplatin co-treated with jinfukang] results in decreased expression of SLC25A25 mRNA (PMID 27392435)
- [Cisplatin co-treated with Panobinostat] affects the expression of SLC25A25 mRNA (PMID 21791302)
- [Cisplatin co-treated with jinfukang] results in decreased expression of SLC25A32 mRNA (PMID 27392435)
- [Cisplatin co-treated with jinfukang] results in decreased expression of SLC25A42 mRNA (PMID 27392435)
- [Cisplatin co-treated with jinfukang] results in increased expression of SLC25A45 mRNA (PMID 27392435)
- [Cisplatin co-treated with jinfukang] results in increased expression of SLC25A5-AS1 mRNA (PMID 27392435)
- [Cisplatin co-treated with jinfukang] results in increased expression of SLC26A1 mRNA (PMID 27392435)
- [Cisplatin co-treated with jinfukang] results in increased expression of SLC26A11 mRNA (PMID 27392435)
- [Cisplatin co-treated with jinfukang] results in increased expression of SLC27A1 mRNA (PMID 27392435)
- [Cisplatin co-treated with jinfukang] results in increased expression of SLC27A5 mRNA (PMID 27392435)
- [Cisplatin co-treated with jinfukang] results in increased expression of SLC29A1 mRNA (PMID 27392435)
- SLC29A1 protein affects the susceptibility to Cisplatin (PMID 18728667)
- [Cisplatin co-treated with jinfukang] results in increased expression of SLC29A2 mRNA (PMID 27392435)
- [Cisplatin co-treated with jinfukang] results in increased expression of SLC29A3 mRNA (PMID 27392435)
- [Cisplatin co-treated with jinfukang] results in increased expression of SLC29A4 mRNA (PMID 27392435)
- [Cisplatin co-treated with eprenetapopt] promotes the reaction [Oxygen deficiency results in increased expression of SLC2A1 mRNA] (PMID 29690507)
- [Cisplatin co-treated with jinfukang] results in increased expression of SLC2A1 mRNA (PMID 27392435)
- Oxygen deficiency inhibits the reaction [Cisplatin results in decreased expression of SLC2A1 mRNA] (PMID 29690507)
- [Cisplatin co-treated with jinfukang] results in increased expression of SLC2A11 mRNA (PMID 27392435)
- [Cisplatin co-treated with jinfukang] results in increased expression of SLC2A12 mRNA (PMID 27392435)
- [Cisplatin co-treated with jinfukang] results in decreased expression of SLC2A13 mRNA (PMID 27392435)
- [Cisplatin co-treated with jinfukang] results in increased expression of SLC2A6 mRNA (PMID 27392435)
- [Cisplatin results in decreased susceptibility to Cisplatin] which results in increased expression of SLC30A1 mRNA (PMID 30871063)
- [Cisplatin results in decreased susceptibility to Cisplatin] which results in increased expression of SLC30A5 mRNA (PMID 30871063)
- [Cisplatin results in decreased susceptibility to Cisplatin] which results in increased expression of SLC30A7 mRNA (PMID 30871063)
- [4-(5-(4-chlorophenyl)-3-(trifluoromethyl)-1H-pyrazol-1-yl)benzenesulfonamide results in decreased expression of SLC31A1 protein] which results in decreased import of and results in decreased susceptibility to Cisplatin (PMID 21177414)
- Amiloride inhibits the reaction [Cisplatin results in increased degradation of SLC31A1 protein] (PMID 17108132)
- benzyloxycarbonyl-isoleucyl-glutamyl(O-tert-butyl)-alanyl-leucinal inhibits the reaction [Cisplatin results in increased degradation of SLC31A1 protein] (PMID 17108132)
- benzyloxycarbonylleucyl-leucyl-leucine aldehyde inhibits the reaction [Cisplatin results in increased degradation of SLC31A1 protein] (PMID 17108132)
- Bortezomib inhibits the reaction [Cisplatin results in decreased expression of SLC31A1 protein] (PMID 19147760)
- [Bortezomib inhibits the reaction [Cisplatin results in decreased expression of SLC31A1 protein]] which results in increased uptake of Cisplatin (PMID 19147760)
- [Celecoxib results in decreased expression of SLC31A1 protein] which results in decreased import of and results in decreased susceptibility to Cisplatin (PMID 21177414)
- Cisplatin inhibits the reaction [SLC31A1 protein results in increased import of Copper] (PMID 24132751)
- Cisplatin promotes the reaction [Penicillamine results in increased expression of SLC31A1 mRNA] (PMID 22914438)
- Cisplatin promotes the reaction [SLC31A1 protein binds to SLC31A1 protein] (PMID 19570948)
- [Cisplatin results in increased expression of SP1 protein] which results in increased expression of SLC31A1 mRNA (PMID 24132751)
- Copper Sulfate inhibits the reaction [Cisplatin results in increased expression of SLC31A1 mRNA] (PMID 24132751)
- Copper Sulfate inhibits the reaction [SLC31A1 protein results in increased import of Cisplatin] (PMID 24132751)
- Cytochalasin D inhibits the reaction [Cisplatin results in increased degradation of SLC31A1 protein] (PMID 17108132)
- epigallocatechin gallate inhibits the reaction [Cisplatin results in increased degradation of SLC31A1 protein] (PMID 25927922, 27270317)
- lactacystin inhibits the reaction [Cisplatin results in increased degradation of SLC31A1 protein] (PMID 17108132)
- Penicillamine promotes the reaction [Cisplatin results in increased expression of SLC31A1 mRNA] (PMID 22914438)
- [Penicillamine results in increased expression of SLC31A1 mRNA] which results in increased susceptibility to Cisplatin (PMID 22914438)
- SLC31A1 mRNA affects the susceptibility to Cisplatin (PMID 18610736)
- SLC31A1 protein affects the susceptibility to Cisplatin (PMID 22914438)
- SLC31A1 protein affects the uptake of Cisplatin (PMID 15985617, 27270317)
- [SLC31A1 protein affects the uptake of Cisplatin] which affects the abundance of cisplatin-DNA adduct (PMID 27270317)
- SLC31A1 protein mutant form results in increased susceptibility to Cisplatin (PMID 20519567)
- SLC31A1 protein mutant form results in increased uptake of Cisplatin (PMID 20519567)
- SLC31A1 protein results in decreased susceptibility to Cisplatin (PMID 24800945)
- SLC31A1 protein results in increased import of and results in increased susceptibility to Cisplatin (PMID 23010323)
- SLC31A1 protein results in increased import of Cisplatin (PMID 24132751)
- SLC31A1 protein results in increased susceptibility to Cisplatin (PMID 15634647, 23053666, 25091475)
- SLC31A1 protein results in increased transport of Cisplatin (PMID 19570948)
- SLC31A1 protein results in increased uptake of and results in increased susceptibility to Cisplatin (PMID 19144690, 22639083, 25927922)
- SLC31A1 protein results in increased uptake of Cisplatin (PMID 15634647, 22569840, 22914438)
- [tetrathiomolybdate results in increased expression of SLC31A1 mRNA] which results in increased susceptibility to Cisplatin (PMID 22914438)
- [Trientine results in increased expression of SLC31A1 mRNA] which results in increased susceptibility to Cisplatin (PMID 22914438)
- [[bathocuproine sulfonate results in decreased abundance of Copper] which results in decreased expression of SLC31A2 protein] which results in increased uptake of and results in increased susceptibility to Cisplatin (PMID 20194531)
- [Copper deficiency results in decreased expression of SLC31A2 protein] which results in increased uptake of and results in increased susceptibility to Cisplatin (PMID 20194531)
- SLC31A2 protein affects the susceptibility to Cisplatin (PMID 23564780)
- SLC31A2 protein affects the uptake of Cisplatin (PMID 19509135)
- SLC31A2 protein results in decreased susceptibility to Cisplatin (PMID 24522273)
- [Cisplatin co-treated with jinfukang] results in increased expression of SLC33A2 mRNA (PMID 27392435)
- [Cisplatin co-treated with jinfukang] results in increased expression of SLC35E2A mRNA (PMID 27392435)
- [Cisplatin co-treated with jinfukang] results in increased expression of SLC35E3 mRNA (PMID 27392435)
- [Cisplatin co-treated with jinfukang] results in decreased expression of SLC35F2 mRNA (PMID 27392435)
- [Cisplatin co-treated with jinfukang] results in decreased expression of SLC35F3 mRNA (PMID 27392435)
- [Cisplatin co-treated with jinfukang] results in increased expression of SLC35G6 mRNA (PMID 27392435)
- [Cisplatin co-treated with jinfukang] results in increased expression of SLC36A2 mRNA (PMID 27392435)
- [Cisplatin co-treated with jinfukang] results in increased expression of SLC37A1 mRNA (PMID 27392435)
- [Cisplatin co-treated with jinfukang] results in increased expression of SLC37A4 mRNA (PMID 27392435)
- [Cisplatin results in decreased susceptibility to Cisplatin] which results in increased expression of SLC38A5 mRNA (PMID 30871063)
- [Cisplatin results in decreased susceptibility to Cisplatin] which results in increased expression of SLC39A1 mRNA (PMID 30871063)
- [Cisplatin co-treated with Panobinostat] affects the expression of SLC39A7 mRNA (PMID 21791302)
- SLC39A7 protein affects the susceptibility to Cisplatin (PMID 16217747)
- SLC39A8 protein affects the susceptibility to Cisplatin (PMID 30342059)
- [Cisplatin co-treated with jinfukang] results in decreased expression of SLC3A2 mRNA (PMID 27392435)
- [Cisplatin co-treated with jinfukang] results in increased expression of SLC40A1 mRNA (PMID 27392435)
- [Cisplatin co-treated with Panobinostat] affects the expression of SLC40A1 mRNA (PMID 21791302)
- [Cisplatin co-treated with jinfukang] results in increased expression of SLC43A2 mRNA (PMID 27392435)
- [Cisplatin co-treated with jinfukang] results in increased expression of SLC44A2 mRNA (PMID 27392435)
- [Cisplatin co-treated with jinfukang] results in increased expression of SLC45A4 mRNA (PMID 27392435)
- [Cisplatin co-treated with jinfukang] results in increased expression of SLC46A1 mRNA (PMID 27392435)
- [Cisplatin co-treated with jinfukang] results in increased expression of SLC46A3 mRNA (PMID 27392435)
- [Cisplatin co-treated with jinfukang] results in increased expression of SLC47A1 mRNA (PMID 27392435)
- [Cisplatin co-treated with jinfukang] results in increased expression of SLC48A1 mRNA (PMID 27392435)
- [Cisplatin co-treated with jinfukang] results in increased expression of SLC49A3 mRNA (PMID 27392435)
- [Cisplatin co-treated with jinfukang] results in increased expression of SLC4A11 mRNA (PMID 27392435)
- [Cisplatin co-treated with jinfukang] results in decreased expression of SLC4A7 mRNA (PMID 27392435)
- [Cisplatin co-treated with jinfukang] results in increased expression of SLC4A8 mRNA (PMID 27392435)
- [Cisplatin co-treated with jinfukang] results in increased expression of SLC50A1 mRNA (PMID 27392435)
- SLC51A results in increased susceptibility to Cisplatin (PMID 21755009)
- [Cisplatin co-treated with jinfukang] results in increased expression of SLC51B mRNA (PMID 27392435)
- [Cisplatin co-treated with jinfukang] results in increased expression of SLC52A1 mRNA (PMID 27392435)
- [Cisplatin co-treated with jinfukang] results in decreased expression of SLC5A2 mRNA (PMID 27392435)
- [Cisplatin co-treated with jinfukang] results in increased expression of SLC5A3 mRNA (PMID 27392435)
- [Cisplatin results in decreased susceptibility to Cisplatin] which results in increased expression of SLC5A8 mRNA (PMID 30871063)
- [Cisplatin co-treated with jinfukang] results in increased expression of SLC60A1 mRNA (PMID 27392435)
- [Cisplatin co-treated with jinfukang] results in increased expression of SLC66A1LP mRNA (PMID 27392435)
- [Cisplatin co-treated with jinfukang] results in increased expression of SLC67A1 mRNA (PMID 27392435)
- [Cisplatin co-treated with jinfukang] results in increased expression of SLC67A1-AS mRNA (PMID 27392435)
- [Cisplatin co-treated with jinfukang] results in decreased expression of SLC6A12 mRNA (PMID 27392435)
- SLC6A12 protein affects the susceptibility to Cisplatin (PMID 16217747)
- [Cisplatin co-treated with jinfukang] results in decreased expression of SLC6A13 mRNA (PMID 27392435)
- Cisplatin inhibits the reaction [Piroxicam results in decreased expression of SLC6A15 mRNA] (PMID 21858171)
- [Cisplatin co-treated with jinfukang] results in increased expression of SLC6A6 mRNA (PMID 27392435)
- [Piroxicam co-treated with Cisplatin] results in increased expression of SLC6A8 mRNA (PMID 21858171)
- [Cisplatin co-treated with jinfukang] results in increased expression of SLC6A9 mRNA (PMID 27392435)
- [Cisplatin results in decreased susceptibility to Cisplatin] which results in increased expression of SLC7A11 mRNA (PMID 30871063)
- gap 27 peptide inhibits the reaction [Cisplatin results in decreased expression of SLC7A11 protein] (PMID 34785303)
- Ropivacaine promotes the reaction [Cisplatin results in decreased expression of SLC7A11 protein] (PMID 39053794)
- [Ropivacaine results in increased susceptibility to Cisplatin] which results in decreased expression of SLC7A11 protein (PMID 39053794)
- SLC7A11 protein affects the susceptibility to Cisplatin (PMID 16217747, 31226288)
- SLC7A11 protein results in decreased susceptibility to Cisplatin (PMID 37987512)
- tanshinone II A sodium sulfonate inhibits the reaction [SLC7A11 protein results in decreased susceptibility to Cisplatin] (PMID 37987512)
- [Cisplatin co-treated with jinfukang] results in increased expression of SLC7A11-AS1 mRNA (PMID 27392435)
- [Cisplatin co-treated with jinfukang] results in decreased expression of SLC7A5P1 mRNA (PMID 27392435)
- [Cisplatin co-treated with jinfukang] results in increased expression of SLC7A7 mRNA (PMID 27392435)
- SLC7A8 protein affects the susceptibility to Cisplatin (PMID 16217747)
- [Cisplatin co-treated with jinfukang] results in decreased expression of SLC7A9 mRNA (PMID 27392435)
- [Cisplatin co-treated with jinfukang] results in decreased expression of SLC8A2 mRNA (PMID 27392435)
- [Cisplatin co-treated with jinfukang] results in increased expression of SLC8B1 mRNA (PMID 27392435)
- [Cisplatin co-treated with jinfukang] results in increased expression of SLC9A3 mRNA (PMID 27392435)
- [Cisplatin co-treated with jinfukang] results in decreased expression of SLC9A5 mRNA (PMID 27392435)
- [Cisplatin co-treated with jinfukang] results in decreased expression of SLC9A8 mRNA (PMID 27392435)
- [Cisplatin co-treated with jinfukang] results in decreased expression of SLCO1B1 mRNA (PMID 27392435)
- [Cisplatin co-treated with jinfukang] results in decreased expression of SLCO1B3 mRNA (PMID 27392435)
- [Cisplatin co-treated with jinfukang] results in decreased expression of SLCO1B7 mRNA (PMID 27392435)
- [Cisplatin co-treated with jinfukang] results in decreased expression of SLCO3A1 mRNA (PMID 27392435)
- [Piroxicam co-treated with Cisplatin] results in decreased expression of SLIT2 mRNA (PMID 21858171)
- [Cisplatin co-treated with jinfukang] results in decreased expression of SLIT3 mRNA (PMID 27392435)
- [Cisplatin co-treated with jinfukang] results in increased expression of SLITRK5 mRNA (PMID 27392435)
- SLPI protein affects the susceptibility to Cisplatin (PMID 16217747)
- [Cisplatin co-treated with Paclitaxel] results in decreased expression of SMAD3 mRNA (PMID 20705681)
- [Cisplatin co-treated with jinfukang] results in decreased expression of SMAD7 mRNA (PMID 27392435)
- [Cisplatin co-treated with jinfukang] results in decreased expression of SMAP1 mRNA (PMID 27392435)
- [Cisplatin co-treated with jinfukang] results in decreased expression of SMARCA4 mRNA (PMID 27392435)
- [Cisplatin co-treated with jinfukang] results in decreased expression of SMARCA5 mRNA (PMID 27392435)
- [Cisplatin co-treated with jinfukang] results in increased expression of SMARCD2 mRNA (PMID 27392435)
- [Cisplatin co-treated with Paclitaxel] results in increased expression of SMC3 mRNA (PMID 20705681)
- [Cisplatin co-treated with jinfukang] results in decreased expression of SMC4 mRNA (PMID 27392435)
- [Cisplatin co-treated with jinfukang] results in decreased expression of SMC5 mRNA (PMID 27392435)
- [Cisplatin co-treated with jinfukang] results in decreased expression of SMCR5 mRNA (PMID 27392435)
- SMG1 protein results in decreased susceptibility to Cisplatin (PMID 21418860)
- [Cisplatin co-treated with jinfukang] results in decreased expression of SMG1P5 mRNA (PMID 27392435)
- [Cisplatin co-treated with jinfukang] results in decreased expression of SMG7-AS1 mRNA (PMID 27392435)
- [Cisplatin co-treated with jinfukang] results in decreased expression of SMG9 mRNA (PMID 27392435)
- [Cisplatin co-treated with jinfukang] results in increased expression of SMIM10L2A mRNA (PMID 27392435)
- [Cisplatin co-treated with jinfukang] results in increased expression of SMIM14 mRNA (PMID 27392435)
- [Cisplatin co-treated with jinfukang] results in decreased expression of SMIM22 mRNA (PMID 27392435)
- [Cisplatin co-treated with jinfukang] results in increased expression of SMIM27 mRNA (PMID 27392435)
- [Cisplatin co-treated with jinfukang] results in decreased expression of SMNDC1 mRNA (PMID 27392435)
- Cisplatin promotes the reaction [jinfukang results in increased expression of SMO mRNA] (PMID 27392435)
- jinfukang promotes the reaction [Cisplatin results in increased expression of SMO mRNA] (PMID 27392435)
- [Cisplatin co-treated with jinfukang] results in increased expression of SMOC1 mRNA (PMID 27392435)
- [Cisplatin co-treated with Paclitaxel] affects the expression of SMOC1 mRNA (PMID 20705681)
- [Cisplatin co-treated with jinfukang] results in increased expression of SMPD2 mRNA (PMID 27392435)
- [Cisplatin co-treated with jinfukang] results in increased expression of SMPDL3B mRNA (PMID 27392435)
- [Cisplatin co-treated with jinfukang] results in increased expression of SMTNL2 mRNA (PMID 27392435)
- [Cisplatin co-treated with jinfukang] results in increased expression of SMUG1 mRNA (PMID 27392435)
- [Cisplatin co-treated with jinfukang] results in decreased expression of SMYD3 mRNA (PMID 27392435)
- [Cisplatin co-treated with jinfukang] results in decreased expression of SNAI1 mRNA (PMID 27392435)
- Cisplatin promotes the reaction [SC-66 compound results in decreased expression of SNAI1 protein] (PMID 34687144)
- SC-66 compound promotes the reaction [Cisplatin results in decreased expression of SNAI1 protein] (PMID 34687144)
- U 0126 inhibits the reaction [Cisplatin results in increased expression of SNAI2 mRNA] (PMID 21618587)
- [Cisplatin co-treated with jinfukang] results in increased expression of SNAI3 mRNA (PMID 27392435)
- [Cisplatin co-treated with jinfukang] results in increased expression of SNAI3-AS1 mRNA (PMID 27392435)
- [Cisplatin co-treated with jinfukang] results in decreased expression of SNAP25 mRNA (PMID 27392435)
- [Cisplatin co-treated with jinfukang] results in increased expression of SNAP47 mRNA (PMID 27392435)
- SNAP47 mRNA alternative form results in decreased susceptibility to Cisplatin (PMID 34664776)
- [Cisplatin co-treated with jinfukang] results in decreased expression of SNAP91 mRNA (PMID 27392435)
- [Cisplatin co-treated with jinfukang] results in decreased expression of SNAPC1 mRNA (PMID 27392435)
- SNAPC3 protein results in increased susceptibility to Cisplatin (PMID 16734730)
- [Cisplatin co-treated with jinfukang] results in increased expression of SNCB mRNA (PMID 27392435)
- [Cisplatin co-treated with jinfukang] results in increased expression of SNCG mRNA (PMID 27392435)
- SND1 mutant form results in increased susceptibility to Cisplatin (PMID 25940438)
- [Cisplatin co-treated with jinfukang] results in decreased expression of SNHG1 mRNA (PMID 27392435)
- [Cisplatin co-treated with jinfukang] results in decreased expression of SNHG12 mRNA (PMID 27392435)
- [Cisplatin co-treated with jinfukang] results in decreased expression of SNHG15 mRNA (PMID 27392435)
- [Cisplatin co-treated with jinfukang] results in decreased expression of SNHG17 mRNA (PMID 27392435)
- [Cisplatin co-treated with jinfukang] results in increased expression of SNHG28 mRNA (PMID 27392435)
- [Cisplatin co-treated with jinfukang] results in increased expression of SNHG5 mRNA (PMID 27392435)
- [Cisplatin co-treated with jinfukang] results in increased expression of SNORA10 mRNA (PMID 27392435)
- [Cisplatin co-treated with jinfukang] results in increased expression of SNORA12 mRNA (PMID 27392435)
- [Cisplatin co-treated with jinfukang] results in increased expression of SNORA16A mRNA (PMID 27392435)
- [Cisplatin co-treated with jinfukang] results in decreased expression of SNORA23 mRNA (PMID 27392435)
- [Cisplatin co-treated with jinfukang] results in decreased expression of SNORA25 mRNA (PMID 27392435)
- [Cisplatin co-treated with jinfukang] results in increased expression of SNORA31 mRNA (PMID 27392435)
- [Cisplatin co-treated with jinfukang] results in increased expression of SNORA34 mRNA (PMID 27392435)
- [Cisplatin co-treated with jinfukang] results in decreased expression of SNORA3B mRNA (PMID 27392435)
- [Cisplatin co-treated with jinfukang] results in decreased expression of SNORA40 mRNA (PMID 27392435)
- [Cisplatin co-treated with jinfukang] results in increased expression of SNORA44 mRNA (PMID 27392435)
- [Cisplatin co-treated with jinfukang] results in decreased expression of SNORA53 mRNA (PMID 27392435)
- [Cisplatin co-treated with jinfukang] results in decreased expression of SNORA5A mRNA (PMID 27392435)
- [Cisplatin co-treated with jinfukang] results in decreased expression of SNORA6 mRNA (PMID 27392435)
- [Cisplatin co-treated with jinfukang] results in increased expression of SNORA61 mRNA (PMID 27392435)
- [Cisplatin co-treated with jinfukang] results in decreased expression of SNORA65 mRNA (PMID 27392435)
- [Cisplatin co-treated with jinfukang] results in decreased expression of SNORA68 mRNA (PMID 27392435)
- [Cisplatin co-treated with jinfukang] results in decreased expression of SNORA71B mRNA (PMID 27392435)
- [Cisplatin co-treated with jinfukang] results in decreased expression of SNORA84 mRNA (PMID 27392435)
- [Cisplatin co-treated with jinfukang] results in increased expression of SNORA9 mRNA (PMID 27392435)
- [Cisplatin co-treated with jinfukang] results in decreased expression of SNORD100 mRNA (PMID 27392435)
- [Cisplatin co-treated with jinfukang] results in increased expression of SNORD116-21 mRNA (PMID 27392435)
- [Cisplatin co-treated with jinfukang] results in increased expression of SNORD116-4 mRNA (PMID 27392435)
